Reaction: 6-Amino-7,9-dihydropurin-8-one (MNXM166615) + H2O2 (MNXM732620) = adenine (MNXM168) + O2 (MNXM735438) + H2O (WATER)
Not balanced or not checked.

The same reaction in each source database:
- SABIO-RK: H2O + Adenine + O2 = H2O2 + 6-Amino-7,9-dihydropurin-8-one

Names: xanthine oxidase
EC numbers: 1.17.3.2 (xanthine oxidase)
Source identifiers: SABIO-RK 11903
MetaNetX MNXR130900
